Organism: Homo sapiens
Location: Membrane; Multi-pass membrane protein
General function: Involved in transport
Specific function: Sodium-independent, high-affinity exchange of anionic amino acids with high specificity for anionic form of cystine and glutamate.
Domains: AA_permease (PF00324)

Associated metabolites:
Sodium; L-Cystine (PMID 11867597, 12065721, 12498985, 16014042, 12898700); L-Glutamic acid (PMID 16719820); Riluzole (PMID 8813989, 10899284, 12629173, 20226190, 20059984); Sulfasalazine (PMID 11752352, 11587223); Cystine

Gene Ontology:
Biological process: brain development; leukocyte migration; response to oxidative stress; response to nicotine; response to toxin; blood coagulation; lens fiber cell differentiation
Cellular component: cytoskeleton; plasma membrane; integral to membrane; rough endoplasmic reticulum
Component: cell part; membrane; membrane part; intrinsic to membrane; integral to membrane
Function: amine transmembrane transporter activity; transporter activity; transmembrane transporter activity; amino acid transmembrane transporter activity; active transmembrane transporter activity
Molecular function: cystine:glutamate antiporter activity
Process: amino acid transport; amine transport; transmembrane transport; transport; establishment of localization

References:
PMID 15489334, PMID 18691976, PMID 19369195, PMID 17081983, PMID 11213471, PMID 15151999

Protein: Cystine/glutamate transporter (gene SLC7A11, UniProt Q9UPY5, HMDBP02956, locus 4q28-q32); also called Amino acid transport system xc-, Calcium channel blocker resistance protein CCBR1, Solute carrier family 7 member 11, xCT